n-octylbenzene
Homo sapiens, Comparative Toxicogenomics Database, MeSH C053763

N-octylbenzene results in increased activity of protein:
- NR1I3 (PMID 28927721)
